SBML model, repository Nurtal/IDT_SjS_map: sjd_map_reduced (part 1 of 4)

Created by CaSQ 1.3.3


Species
- IFNA/IFNAR_complex: symbol csa2; levels 0-1; KEGG hsa04060
- IFNB/IFNAR_complex: symbol csa57; levels 0-1; KEGG hsa04060
- STAT1/STAT2/IRF9_complex_Cell: symbol csa5; levels 0-1
- STAT1/STAT2_complex: symbol csa4; levels 0-1
- STAT1/STAT2/IRF9_complex_nucleus: symbol csa6; levels 0-1
- IFNG/IFNGR_complex: symbol csa11; levels 0-1; fixed; KEGG hsa04060
- IRAK4/IRAK1,2/IRAKM_complex: symbol csa30; levels 0-1
- RIPK1/TRAF2/TRAF5_complex: symbol csa175; levels 0-1; KEGG hsa04668
- NFKB2/RELB_complex: symbol csa45; levels 0-1
- LPS/CD14/TL4/LY96_complex: symbol csa74; levels 0-1
- BAFF-APRIL/TACI_complex: symbol csa116; levels 0-1; KEGG hsa04060
- TLR8/ssRNA_complex: symbol csa50; levels 0-1
- TAB1/TAB2/TAB3_complex: symbol csa32; levels 0-1
- CHUK/IKBKB/IKBKG_complex: symbol csa21; levels 0-1
- RELA/NFKB1_complex: symbol csa37; levels 0-1
- TLR1/TLR2/CD14_complex: symbol csa84; levels 0-1
- TLR4/LY96_complex: symbol csa76; levels 0-1
- TLR10L/TLR10_complex: symbol csa173; levels 0-1
- TLR3/dsRNA/PolyIC_complex: symbol csa52; levels 0-1
- TLR5/flagellin_complex: symbol csa81; levels 0-1
- TNF/TNFR1_complex: symbol csa184; levels 0-1; KEGG hsa04060
- IKBKE/TBK1_complex: symbol csa56; levels 0-1
- IFNAR_complex: symbol csa1; levels 0-1; fixed; KEGG hsa04060
- IL7/IL7R_complex: symbol csa58; levels 0-1; fixed; KEGG hsa04060
- IL12/IL12R_complex: symbol csa63; levels 0-1; fixed; KEGG hsa04060
- BCR_complex: symbol csa65; levels 0-1; fixed
- MTORC1_complex: symbol csa109; levels 0-1
- LTA/TNFR2_complex: symbol csa110; levels 0-1; KEGG hsa04060
- CpG_DNA/TLR9_complex: symbol csa51; levels 0-1
- TLR2/TLR6/CD36_complex: symbol csa82; levels 0-1
- XCL1-XCL2/XCR1_complex: symbol csa87; levels 0-1; KEGG hsa04060
- Ag/IgG/FCGR1A_complex: symbol csa158; levels 0-1
- Ag/IgG/FCGR3A_complex: symbol csa140; levels 0-1
- Allergen/IgE/FCERI_complex: symbol csa162; levels 0-1; fixed
- MHC1/B2M/TCR_complex: symbol csa128; levels 0-1; KEGG hsa04660
- CD27/CD70_complex: symbol csa112; levels 0-1
- Ag/IgG/FCGR2A_complex: symbol csa159; levels 0-1
- CXCL9-10-11/CXCR3_complex: symbol csa92; levels 0-1; KEGG hsa04060
- CXCL1/CXCR2_complex: symbol csa204; levels 0-1
- CXCL13/CXCR5_complex: symbol csa111; levels 0-1; KEGG hsa04060
- CCL19/CCRL2_complex: symbol csa101; levels 0-1; KEGG hsa04060
- CXCL16/CXCR6_complex: symbol csa93; levels 0-1; KEGG hsa04060
- IL2/IL2R_complex: symbol csa103; levels 0-1; fixed; KEGG hsa04060
- CD40LG/CD40_complex: symbol csa104; levels 0-1; KEGG hsa04060
- RANKL/RANK_complex: symbol csa105; levels 0-1; KEGG hsa04060
- IL6/IL6R_complex: symbol csa107; levels 0-1; fixed; KEGG hsa04060
- Calmodulin/Ca2+_complex: symbol csa66; levels 0-1
- PIP3/IP3R_complex: symbol csa72; levels 0-1
- LTB-TNFSF14/LTBR_complex: symbol csa123; levels 0-1; KEGG hsa04060
- CCL20/CCR6_complex: symbol csa94; levels 0-1; KEGG hsa04060
- CXCL6/CXCR1_complex: symbol csa88; levels 0-1; KEGG hsa04060
- CX3CL1/CX3CR1_complex: symbol csa100; levels 0-1; KEGG hsa04060; KEGG hsa04010
- CCL2/CCR2_complex: symbol csa168; levels 0-1; KEGG hsa04060
- BAFF/BAFFR_complex: symbol csa20; levels 0-1; KEGG hsa04060
- BAFF-APRIL/BCMA_complex: symbol csa117; levels 0-1; KEGG hsa04060
- CHUK/CHUK_complex: symbol csa39; levels 0-1
- EDA/EDAR_complex: symbol csa46; levels 0-1; KEGG hsa04060
- CCL11/CCR3_complex: symbol csa172; levels 0-1; KEGG hsa04060
- Ag/IgG_complex: symbol csa139; levels 0-1; fixed
- CCL16/CCR1_complex: symbol csa95; levels 0-1; KEGG hsa04060
- C3a/CA3R1_complex: symbol csa97; levels 0-1; KEGG hsa04060
- IL15R_complex: symbol csa193; levels 0-1; fixed; KEGG hsa04060
- MHC1/B2M_complex: symbol csa127; levels 0-1; fixed
- CXCL6/CXCR2_complex: symbol csa90; levels 0-1; KEGG hsa04060
- C5a/C5AR1_complex: symbol csa96; levels 0-1; KEGG hsa04060
- CXCL12/CXCR4_complex: symbol csa99; levels 0-1; KEGG hsa04060
- sialic_acid/CD22_complex: symbol csa138; levels 0-1
- CCL19-21/CCR7_complex: symbol csa98; levels 0-1; KEGG hsa04060
- LXA4-CCL23/FPR2_complex: symbol csa91; levels 0-1; KEGG hsa04060
- IL1R_complex: symbol csa195; levels 0-1
- TCR_complex: symbol csa126; levels 0-1; fixed; KEGG hsa04660
- VCAM/ITGA4/ITGB1_complex: symbol csa125; levels 0-1; fixed
- CCL5/CCR5_complex: symbol csa170; levels 0-1; KEGG hsa04060
- IL21/IL21R_complex: symbol csa169; levels 0-1; fixed; KEGG hsa04060
- ICOSLG/ICOS_complex: symbol csa171; levels 0-1
- TLR7/ssRNA_complex: symbol csa49; levels 0-1
- TRAF2/TRAF3_complex: symbol csa122; levels 0-1
- LCK/ZAP70_complex: symbol csa177; levels 0-1; KEGG hsa04660
- CCL25/CCR9_complex: symbol csa178; levels 0-1; KEGG hsa04060
- SA/SIGLEC1_complex: symbol csa179; levels 0-1
- PDL1/PD1_complex: symbol csa183; levels 0-1
- TNF/TNFR2_complex: symbol csa71; levels 0-1; KEGG hsa04060
- TGF/TGFBR1_complex: symbol csa185; levels 0-1; KEGG hsa04060
- SMAD2/SMAD3_complex: symbol csa187; levels 0-1
- SMAD2/SMAD3/SMAD4_complex: symbol csa189; levels 0-1
- TNFSF15/TNFRSF25_complex: symbol csa115; levels 0-1; KEGG hsa04060
- FASL/FASR_complex: symbol csa181; levels 0-1; KEGG hsa04060
- MHC1/B2M/LILR_complex: symbol csa180; levels 0-1
- CARD11/BCL10/MALT1_complex: symbol csa197; levels 0-1
- AP1_complex: symbol csa198; levels 0-1; KEGG hsa04660; KEGG hsa04662
- NFKB1/RELA_complex: symbol csa35; levels 0-1
- TRAIL/TRAILR_complex: symbol csa200; levels 0-1; KEGG hsa04210
- VEGFA/VEGFR2_complex: symbol csa201; levels 0-1
- CD80-86/CTLA4_complex: symbol csa202; levels 0-1
- FLT3LG/FLT3_complex: symbol csa203; levels 0-1; KEGG hsa04010
- CXCL5/CXCR2_complex: symbol csa89; levels 0-1; KEGG hsa04060
- IFNA_Extracellular_ligands: symbol sa10; levels 0-1; fixed; KEGG hsa04060
- IRF9: symbol sa16; levels 0-1
- TYK2_phosphorylated: symbol sa9; levels 0-1
- JAK1_phosphorylated: symbol sa8; levels 0-1
- STAT1_phosphorylated: symbol sa20; levels 0-1
- STAT2_phosphorylated: symbol sa21; levels 0-1
- JAK2_phosphorylated: symbol sa54; levels 0-1
- TNFSF13B_Extracellular_ligands: symbol sa65; levels 0-1; fixed; KEGG hsa04060
- TNFSF13: symbol sa66; levels 0-1; fixed; KEGG hsa04060
- TNFRSF13B: symbol sa68; levels 0-1; fixed; KEGG hsa04060
- TNFAIP3_rna: symbol sa100; levels 0-1; KEGG hsa04064
- TNFAIP3: symbol sa102; levels 0-1
- EDA: symbol sa103; levels 0-1; fixed; KEGG hsa04060
- Inflammation_phenotype: symbol sa105; levels 0-1
- LPS_simple_molecule: symbol sa118; levels 0-1; fixed
- MYD88: symbol sa122; levels 0-1
- TRAF6: symbol sa131; levels 0-1
- NFKB1_rna: symbol sa140; levels 0-1; KEGG hsa04064
- NFKB2_rna: symbol sa141; levels 0-1; KEGG hsa04064
- Lymphoid_organ_development_phenotype: symbol sa179; levels 0-1
- EDARADD: symbol sa187; levels 0-1
- IL15: symbol sa203; levels 0-1
- ssRNA_simple_molecule: symbol sa206; levels 0-1; fixed
- dsRNA/polyIC_simple_molecule: symbol sa214; levels 0-1; fixed
- CpG_DNA_simple_molecule: symbol sa219; levels 0-1; fixed
- IRF7_Cell: symbol sa222; levels 0-1
- IRF7_nucleus: symbol sa225; levels 0-1
- TRAF3: symbol sa238; levels 0-1
- TICAM1: symbol sa241; levels 0-1
- MAP3K7_phosphorylated: symbol sa248; levels 0-1; KEGG hsa04010
- IFNB1_Extracellular_ligands: symbol sa254; levels 0-1; fixed; KEGG hsa04060
- HDAC3: symbol sa259; levels 0-1; fixed
- STAT1: symbol sa261; levels 0-1
- IFNA_Secreted_molecules: symbol sa267; levels 0-1; KEGG hsa04620
- IFNB1_Secreted_molecules: symbol sa268; levels 0-1; KEGG hsa04620
- PI3K: symbol sa269; levels 0-1
- JAK3_phosphorylated: symbol sa291; levels 0-1
- STAT5A/B_phosphorylated: symbol sa297; levels 0-1
- T_Cell_Activation/Differentiation_phenotype: symbol sa301; levels 0-1
- TOX: symbol sa303; levels 0-1
- STAT4_phosphorylated: symbol sa317; levels 0-1
- SYK_phosphorylated: symbol sa334; levels 0-1
- LYN_phosphorylated: symbol sa335; levels 0-1
- PI(4,5)P2_simple_molecule: symbol sa336; levels 0-1; fixed
- PI(3,4,5)P3_simple_molecule: symbol sa337; levels 0-1
- BTK_phosphorylated: symbol sa342; levels 0-1
- DAG_simple_molecule: symbol sa347; levels 0-1
- ca2_ion: symbol sa362; levels 0-1
- CALM1: symbol sa363; levels 0-1; fixed
- RCAN: symbol sa367; levels 0-1
- B_Cell_Activation/Survival_phenotype: symbol sa373; levels 0-1
- SOCS1: symbol sa383; levels 0-1
- KPNB1: symbol sa408; levels 0-1; fixed
- STAT1 homodimer_phosphorylated: symbol sa417; levels 0-1
- IP6K2_rna: symbol sa419; levels 0-1
- ISG20_rna: symbol sa420; levels 0-1
- ADAR_rna: symbol sa421; levels 0-1
- ISG15_rna: symbol sa422; levels 0-1
- OAS1_rna: symbol sa423; levels 0-1
- OAS2_rna: symbol sa424; levels 0-1
- OAS3_rna: symbol sa425; levels 0-1
- OASL_rna: symbol sa426; levels 0-1
- RSAD2_rna: symbol sa427; levels 0-1
- IFI35_rna: symbol sa428; levels 0-1
- IFIT2_rna: symbol sa429; levels 0-1
- IFIT3_rna: symbol sa430; levels 0-1
- IFIT5_rna: symbol sa431; levels 0-1
- MX1_rna: symbol sa432; levels 0-1
- MX2_rna: symbol sa433; levels 0-1
- IFITM1_rna: symbol sa434; levels 0-1
- IFITM2_rna: symbol sa435; levels 0-1
- IFITM3_rna: symbol sa436; levels 0-1
- GBP2_rna: symbol sa437; levels 0-1
- XAF1_rna: symbol sa438; levels 0-1
- IFI6_rna: symbol sa439; levels 0-1
- BST2_rna: symbol sa440; levels 0-1
- IFIT1_rna: symbol sa441; levels 0-1
- EIF2AK2_rna: symbol sa442; levels 0-1
- HLA-A_rna: symbol sa443; levels 0-1
- HLA-B_rna: symbol sa444; levels 0-1
- HLA-C_rna: symbol sa445; levels 0-1
- HLA-G_rna: symbol sa446; levels 0-1
- HLA-H_rna: symbol sa447; levels 0-1
- IP6K2: symbol sa448; levels 0-1
- ISG20: symbol sa449; levels 0-1
- ADAR: symbol sa450; levels 0-1
- ISG15_Cell: symbol sa451; levels 0-1
- OAS1: symbol sa452; levels 0-1
- OAS2: symbol sa453; levels 0-1
- OAS3: symbol sa454; levels 0-1
- OASL: symbol sa455; levels 0-1
- RSAD2: symbol sa456; levels 0-1
- IFI35: symbol sa457; levels 0-1
- IFIT2: symbol sa458; levels 0-1
- IFIT3: symbol sa459; levels 0-1
- IFIT5: symbol sa460; levels 0-1
- IFITM1: symbol sa463; levels 0-1
- IFITM2: symbol sa464; levels 0-1
- IFITM3: symbol sa465; levels 0-1
- IFI6: symbol sa468; levels 0-1
- IFIT1: symbol sa470; levels 0-1
- EIF2AK2: symbol sa471; levels 0-1
- STAT5 homodimer_phosphorylated: symbol sa478; levels 0-1
- CISH_rna: symbol sa482; levels 0-1
- SOCS1_rna: symbol sa483; levels 0-1
- SOCS2_rna: symbol sa484; levels 0-1
- IRF1_rna: symbol sa492; levels 0-1
- IRF5_rna: symbol sa493; levels 0-1
- IRF7_rna: symbol sa494; levels 0-1
- IRF9_rna: symbol sa495; levels 0-1
- IRF1_Cell: symbol sa496; levels 0-1; KEGG hsa04668
- IRF5_Cell: symbol sa497; levels 0-1; KEGG hsa04620
- MHC_Class_1_Activation_phenotype: symbol sa500; levels 0-1
- IFI30_rna: symbol sa502; levels 0-1
- IFI30: symbol sa503; levels 0-1
- STAT1 homodimer_empty: symbol sa504; levels 0-1
- PTPN2_nucleus: symbol sa505; levels 0-1
- HLA-DRB4_rna: symbol sa510; levels 0-1
- HLA-DRA_rna: symbol sa511; levels 0-1
- HLA-DQA1_rna: symbol sa512; levels 0-1
- HLA-DQA2_rna: symbol sa513; levels 0-1
- MHC_Class_2_Activation_phenotype: symbol sa518; levels 0-1
- NCAM1_rna: symbol sa539; levels 0-1
- PML_rna: symbol sa540; levels 0-1
- SP100_rna: symbol sa541; levels 0-1
- FCGR1A_rna: symbol sa542; levels 0-1
- FCGR1BP_rna: symbol sa543; levels 0-1
- MT2A_rna: symbol sa544; levels 0-1
- GBP4_rna: symbol sa545; levels 0-1
- GBP5_rna: symbol sa546; levels 0-1
- GBP6_rna: symbol sa547; levels 0-1
- GBP3_rna: symbol sa548; levels 0-1
- GBP1_rna: symbol sa549; levels 0-1
- TRIM5_rna: symbol sa550; levels 0-1
- TRIM6_rna: symbol sa551; levels 0-1
- TRIM14_rna: symbol sa552; levels 0-1
- TRIM22_rna: symbol sa554; levels 0-1
- TRIM25_rna: symbol sa555; levels 0-1
- TRIM34_rna: symbol sa556; levels 0-1
- TRIM5: symbol sa575; levels 0-1
- TRIM6: symbol sa576; levels 0-1
- TRIM14: symbol sa577; levels 0-1
- TRIM21: symbol sa578; levels 0-1
- TRIM22: symbol sa579; levels 0-1
- TRIM25: symbol sa580; levels 0-1
- TRIM34: symbol sa581; levels 0-1
- TIRAP: symbol sa600; levels 0-1
- EIF2AK2 homodimer: symbol sa601; levels 0-1
- TARBP2_phosphorylated: symbol sa602; levels 0-1; fixed
- PTPN2_Cell: symbol sa603; levels 0-1; fixed
- PTPN2_phosphorylated: symbol sa604; levels 0-1
- ADAR1 homodimer: symbol sa608; levels 0-1
- MAP2K6_phosphorylated: symbol sa610; levels 0-1; KEGG hsa04010
- STAT4 homodimer_phosphorylated: symbol sa612; levels 0-1
- UBA7: symbol sa616; levels 0-1; fixed
- UBE2L6: symbol sa621; levels 0-1; fixed
- ISG15_Cell_active: symbol sa625; levels 0-1
- HERC5: symbol sa627; levels 0-1; fixed
- flagellin_simple_molecule: symbol sa629; levels 0-1; fixed
- TICAM2: symbol sa634; levels 0-1
- MAP2K3_phosphorylated: symbol sa660; levels 0-1; KEGG hsa04010
- Regulated_Necrosis_phenotype: symbol sa664; levels 0-1
- FADD_phosphorylated: symbol sa668; levels 0-1; KEGG hsa04210
- Apoptosis_phenotype: symbol sa671; levels 0-1; KEGG hsa04115
- XCR1: symbol sa678; levels 0-1; fixed; KEGG hsa04060
- CXCL6: symbol sa683; levels 0-1; fixed; KEGG hsa04060
- CXCR2: symbol sa686; levels 0-1; fixed; KEGG hsa04060
- CXCL5: symbol sa691; levels 0-1; fixed; KEGG hsa04060
- CXCR3: symbol sa693; levels 0-1; fixed; KEGG hsa04060
- CCR7: symbol sa699; levels 0-1; fixed; KEGG hsa04060
- CXCL16: symbol sa706; levels 0-1; fixed; KEGG hsa04060
- C5a: symbol sa707; levels 0-1; fixed
- C3a: symbol sa709; levels 0-1; fixed
- CCL20: symbol sa711; levels 0-1; fixed; KEGG hsa04060
- CCL16: symbol sa712; levels 0-1; fixed; KEGG hsa04060
- CX3CL1: symbol sa714; levels 0-1; fixed; KEGG hsa04060
- CCL19_Extracellular_ligands: symbol sa715; levels 0-1; fixed; KEGG hsa04060
- CXCL12_Extracellular_ligands: symbol sa716; levels 0-1; fixed; KEGG hsa04060
- FPR2: symbol sa719; levels 0-1; fixed; KEGG hsa04060
- PTK2B: symbol sa757; levels 0-1; fixed
- CD40: symbol sa759; levels 0-1; KEGG hsa04060
- CD40LG: symbol sa760; levels 0-1; fixed; KEGG hsa04060
- PLCB: symbol sa778; levels 0-1
- PTEN: symbol sa779; levels 0-1; fixed
- AKT: symbol sa780; levels 0-1
- TNFSF11: symbol sa792; levels 0-1; fixed; KEGG hsa04060
- TNFRSF1B: symbol sa796; levels 0-1; fixed; KEGG hsa04060
- LTA: symbol sa798; levels 0-1; fixed; KEGG hsa04060
- CXCL13: symbol sa803; levels 0-1; fixed; KEGG hsa04060
- RIGI: symbol sa811; levels 0-1
- IFIH1: symbol sa814; levels 0-1
- MAVS: symbol sa816; levels 0-1
- IL1R1_rna: symbol sa825; levels 0-1
- CXCL8: symbol sa831; levels 0-1
- IL2RA: symbol sa834; levels 0-1
- IL10: symbol sa835; levels 0-1
- dsRNA_simple_molecule: symbol sa847; levels 0-1
- BAD: symbol sa851; levels 0-1; KEGG hsa04210
- CASP3: symbol sa852; levels 0-1; KEGG hsa04210
- TLR4_rna: symbol sa856; levels 0-1
- MIR145_antisense_rna: symbol sa858; levels 0-1; fixed
- CD27: symbol sa861; levels 0-1; fixed
- TNFSF15: symbol sa870; levels 0-1; fixed; KEGG hsa04060
- MAP3K14: symbol sa894; levels 0-1
- BIRC2_Cell: symbol sa897; levels 0-1; KEGG hsa04064
- TNFSF14: symbol sa906; levels 0-1; fixed; KEGG hsa04060
- LTBR: symbol sa910; levels 0-1; fixed; KEGG hsa04060
- LTB: symbol sa911; levels 0-1; fixed; KEGG hsa04060
- sialic_acid_simple_molecule: symbol sa961; levels 0-1; fixed
- FCGR1A: symbol sa1032; levels 0-1
- Phagocytosis_phenotype: symbol sa1050; levels 0-1
- NLRX1: symbol sa1079; levels 0-1; fixed
- USP18: symbol sa1080; levels 0-1; fixed
- NLRC5: symbol sa1081; levels 0-1; fixed
- IKBIP: symbol sa1082; levels 0-1
- IKBIP_rna: symbol sa1085; levels 0-1
- CDKN1A_rna: symbol sa1098; levels 0-1; KEGG hsa04115
- CCL2_Extracellular_ligands: symbol sa1118; levels 0-1; fixed; KEGG hsa04060
- CCL5_Extracellular_ligands: symbol sa1126; levels 0-1; fixed; KEGG hsa04060
- ICOSLG: symbol sa1141; levels 0-1; fixed
- IL21: symbol sa1145; levels 0-1
- IL6: symbol sa1151; levels 0-1
- PTPN6: symbol sa1154; levels 0-1
- CCL11: symbol sa1160; levels 0-1; fixed; KEGG hsa04060
- TNF_Extracellular_ligands: symbol sa1168; levels 0-1; fixed; KEGG hsa04060
- PG_simple_molecule: symbol sa1176; levels 0-1; fixed
- ICAM1_rna: symbol sa1179; levels 0-1
- CD40_rna: symbol sa1180; levels 0-1; KEGG hsa04620
- Chemotaxis/Infiltration_phenotype: symbol sa1184; levels 0-1
- IL17A: symbol sa1189; levels 0-1
- IL23A: symbol sa1190; levels 0-1
- IL12: symbol sa1200; levels 0-1
- CCL2_Secreted_molecules: symbol sa1201; levels 0-1
- CCL5_Secreted_molecules: symbol sa1202; levels 0-1
- TNFSF13B_Secreted_molecules: symbol sa1205; levels 0-1
- PRMT5: symbol sa1209; levels 0-1; fixed
- TP53_phosphorylated: symbol sa1210; levels 0-1; KEGG hsa04115
- HNRNPA2B1_rna: symbol sa1218; levels 0-1
- RPLP0_rna: symbol sa1219; levels 0-1
- ARF1_rna: symbol sa1220; levels 0-1
- PSME2_rna: symbol sa1221; levels 0-1
- LMNB1_rna: symbol sa1222; levels 0-1
- HNRNPA2B1: symbol sa1223; levels 0-1
- RPLP0: symbol sa1224; levels 0-1
- ARF1: symbol sa1225; levels 0-1
- PSME2: symbol sa1226; levels 0-1
- LMNB1: symbol sa1227; levels 0-1
- NFATC1,2,3: symbol sa1231; levels 0-1
- PLCG: symbol sa1235; levels 0-1
- PRKC: symbol sa1237; levels 0-1
- JUN_phosphorylated: symbol sa1243; levels 0-1; KEGG hsa04662; KEGG hsa04660; KEGG hsa04010
- FOS_phosphorylated: symbol sa1244; levels 0-1; KEGG hsa04662; KEGG hsa04660; KEGG hsa04010
- CAMKMT: symbol sa1245; levels 0-1; fixed
- TLR10_ligand_simple_molecule: symbol sa1247; levels 0-1; fixed
- TNFRSF17: symbol sa1250; levels 0-1; fixed; KEGG hsa04060
- SOCS3_rna: symbol sa1256; levels 0-1
- SOCS3: symbol sa1258; levels 0-1
- SOCS2: symbol sa1259; levels 0-1
- IFNG: symbol sa1260; levels 0-1
- TNF_Secreted_molecules: symbol sa1265; levels 0-1
- SRC_phosphorylated: symbol sa1269; levels 0-1; KEGG hsa04062
- MAP2K1_phosphorylated: symbol sa1271; levels 0-1; KEGG hsa04662; KEGG hsa04660; KEGG hsa04010
- MAPK3_phosphorylated: symbol sa1279; levels 0-1; KEGG hsa04662; KEGG hsa04660; KEGG hsa04010
- Cell_Proliferation/Survival_phenotype: symbol sa1281; levels 0-1
- LAT_phosphorylated: symbol sa1296; levels 0-1; KEGG hsa04660
- CCL25: symbol sa1298; levels 0-1; fixed; KEGG hsa04060
- SHC1: symbol sa1301; levels 0-1; KEGG hsa04062
- GRB2: symbol sa1302; levels 0-1; KEGG hsa04662; KEGG hsa04660; KEGG hsa04062
- SOS2: symbol sa1303; levels 0-1; KEGG hsa04662; KEGG hsa04660; KEGG hsa04062
- RRAS: symbol sa1304; levels 0-1; KEGG hsa04662; KEGG hsa04660; KEGG hsa04062
- RAF: symbol sa1305; levels 0-1; KEGG hsa04662; KEGG hsa04660; KEGG hsa04062
- MAPK8,9,10_phosphorylated: symbol sa1316; levels 0-1; KEGG hsa04010
- BLNK_phosphorylated: symbol sa1318; levels 0-1
- PTK2: symbol sa1321; levels 0-1
- FAS: symbol sa1322; levels 0-1; KEGG hsa04060
- FASLG: symbol sa1323; levels 0-1; fixed; KEGG hsa04060
- CD279: symbol sa1331; levels 0-1; fixed
- DAXX: symbol sa1336; levels 0-1
- MAP3K5_phosphorylated: symbol sa1339; levels 0-1; KEGG hsa04010
- TRADD: symbol sa1345; levels 0-1; KEGG hsa04668
- TGFB1: symbol sa1355; levels 0-1; fixed; KEGG hsa04060
- SMAD4: symbol sa1366; levels 0-1; fixed
- SNAI1_rna: symbol sa1371; levels 0-1
- VIM: symbol sa1376; levels 0-1
- Fibrosis_phenotype: symbol sa1377; levels 0-1
- SNAI1: symbol sa1378; levels 0-1
- CASP7: symbol sa1384; levels 0-1; KEGG hsa04668; KEGG hsa04210
- CASP8: symbol sa1385; levels 0-1; KEGG hsa04668; KEGG hsa04210
- IL1: symbol sa1395; levels 0-1; fixed; KEGG hsa04060
- IL1R1: symbol sa1396; levels 0-1; KEGG hsa04060
- LAMP3_rna: symbol sa1446; levels 0-1
- LAMP3: symbol sa1447; levels 0-1
- MUC1: symbol sa1448; levels 0-1
- CD80,86_rna: symbol sa1452; levels 0-1; KEGG hsa04620
- IRF3: symbol sa223; levels 0-1
- CXCL9_Secreted_molecules: symbol sa1461; levels 0-1; KEGG hsa04060; KEGG hsa04620
- CXCL10_Secreted_molecules: symbol sa1462; levels 0-1; KEGG hsa04060; KEGG hsa04620
- CXCL11_Secreted_molecules: symbol sa1463; levels 0-1; KEGG hsa04060; KEGG hsa04620
- CXCL11_Extracellular_ligands: symbol sa1468; levels 0-1; fixed; KEGG hsa04060
- CXCL10_Extracellular_ligands: symbol sa1469; levels 0-1; fixed; KEGG hsa04060
- CXCL9_Extracellular_ligands: symbol sa1470; levels 0-1; fixed; KEGG hsa04060
- IRF5_nucleus: symbol sa1473; levels 0-1; KEGG hsa04620
- IRF1_nucleus: symbol sa1474; levels 0-1; KEGG hsa04668
- CD72: symbol sa1476; levels 0-1; fixed; KEGG hsa04662
- PTPRC: symbol sa1483; levels 0-1; fixed; KEGG hsa04660
- CTLA4: symbol sa1484; levels 0-1; fixed; KEGG hsa04662; KEGG hsa04660
- PPP2R1A: symbol sa1487; levels 0-1; KEGG hsa04660
- IL2: symbol sa1509; levels 0-1; KEGG hsa04660
- IL4: symbol sa1510; levels 0-1; KEGG hsa04660
- IL5: symbol sa1511; levels 0-1; KEGG hsa04660
- CSF2: symbol sa1512; levels 0-1; KEGG hsa04660
- RAC1: symbol sa1517; levels 0-1
- MAP2K7_phosphorylated: symbol sa1521; levels 0-1; KEGG hsa04010
- MAP2K4_phosphorylated: symbol sa1522; levels 0-1; KEGG hsa04010
- MAP3K1_phosphorylated: symbol sa1524; levels 0-1; KEGG hsa04010
- MAPK11,12,13,14_phosphorylated: symbol sa1530; levels 0-1; KEGG hsa04010
- RIPK1_Cell: symbol sa665; levels 0-1
- GNAI: symbol sa1542; levels 0-1
- BIRC2_rna: symbol sa1566; levels 0-1; KEGG hsa04064
- CFLAR_rna: symbol sa1567; levels 0-1; KEGG hsa04064
- XIAP_rna: symbol sa1568; levels 0-1; KEGG hsa04064
- BCL2L1_rna: symbol sa1569; levels 0-1; KEGG hsa04064
- BCL2_rna: symbol sa1570; levels 0-1; KEGG hsa04064
- BCL2A1_rna: symbol sa1571; levels 0-1; KEGG hsa04064
- GADD45B_rna: symbol sa1575; levels 0-1; KEGG hsa04064
- NFKBIA_rna: symbol sa1582; levels 0-1; KEGG hsa04064
- TNFSF10: symbol sa1595; levels 0-1; fixed; KEGG hsa04210
- TNFRSF10A,B: symbol sa1596; levels 0-1; KEGG hsa04210
- CXCL1_Secreted_molecules: symbol sa1598; levels 0-1; KEGG hsa04064
- CXCL2: symbol sa1599; levels 0-1; KEGG hsa04064
- CXCL3: symbol sa1600; levels 0-1; KEGG hsa04064
- VCAM1: symbol sa1601; levels 0-1; KEGG hsa04064
- PTGS2: symbol sa1602; levels 0-1; KEGG hsa04064
- IL1B: symbol sa1603; levels 0-1; KEGG hsa04064
- CXCL12_Secreted_molecules: symbol sa1604; levels 0-1; KEGG hsa04064
- CCL13: symbol sa1605; levels 0-1; KEGG hsa04064
- CCL19_Secreted_molecules: symbol sa1606; levels 0-1; KEGG hsa04064
- CCL21_Secreted_molecules: symbol sa1607; levels 0-1; KEGG hsa04064
- MT2A: symbol sa566; levels 0-1
- FCGR1BP: symbol sa562; levels 0-1
- NCAM1: symbol sa558; levels 0-1
- PML: symbol sa559; levels 0-1
- BIRC2_Cell_1: symbol sa1608; levels 0-1; KEGG hsa04064
- CFLAR: symbol sa1609; levels 0-1; KEGG hsa04668; KEGG hsa04210
- MAX_phosphorylated: symbol sa1611; levels 0-1; KEGG hsa04010
- DUSP5: symbol sa1612; levels 0-1; fixed; KEGG hsa04010
- DUSP6: symbol sa1613; levels 0-1; fixed; KEGG hsa04010
- XIAP_Cell: symbol sa1614; levels 0-1; KEGG hsa04210
- MDM2_Cell: symbol sa1615; levels 0-1; KEGG hsa04115
- GORAB: symbol sa1616; levels 0-1; fixed; KEGG hsa04115
- MDM2_Cell_active: symbol sa1617; levels 0-1; KEGG hsa04115
- TNFRSF10A_rna: symbol sa1619; levels 0-1; KEGG hsa04115
- SESN1_rna: symbol sa1624; levels 0-1; KEGG hsa04115
- RRM2_rna: symbol sa1625; levels 0-1; KEGG hsa04115
- CD82_rna: symbol sa1626; levels 0-1; KEGG hsa04115
- SHISA5_rna: symbol sa1627; levels 0-1; KEGG hsa04115
- BST2: symbol sa1644; levels 0-1
- XAF1: symbol sa1645; levels 0-1
- GBP2: symbol sa1646; levels 0-1
- MX2: symbol sa1647; levels 0-1
- MX1: symbol sa1648; levels 0-1
- GBP1: symbol sa1649; levels 0-1
- GBP3: symbol sa1651; levels 0-1
- GBP4: symbol sa1652; levels 0-1
- GBP6: symbol sa1655; levels 0-1
- GBP5: symbol sa1656; levels 0-1
- CISH: symbol sa1682; levels 0-1
- RIPK1_rna: symbol sa1684; levels 0-1; KEGG hsa04217
- RIPK1_Cell_active: symbol sa1685; levels 0-1
- RIPK3: symbol sa1686; levels 0-1
- FAS_rna: symbol sa1688; levels 0-1; KEGG hsa04210
- MARCHF8: symbol sa1690; levels 0-1
- XIAP_Cell_active: symbol sa1691; levels 0-1
- ETS1_rna: symbol sa1693; levels 0-1